An enzyme

[Reaction]
* ATP + a [protein]-L-arginine = ADP + a [protein]-Nomega-phospho-L-arginine

[Reactions in KEGG]
* ATP + Protein-L-arginine <=> ADP + Protein N(omega)-phospho-L-arginine (R11090)

[Substrates]
* ATP; protein-L-arginine

[Products]
* ADP; [protein]-Nomega-phospho-L-arginine

This enzyme is protein arginine kinase.
EC 2.7.14.1
Class: Transferases > Transferring phosphorus-containing groups > Protein-arginine kinases
Systematic name: ATP:[protein]-L-arginine Nomega-phosphotransferase
Also called: McsB

[Comment]
* The enzyme, characterized from Gram-positive bacteria, is involved in the regulation of the bacterial stress response.

[Orthologs]
* protein arginine kinase (mcsB, K19405)

[History]
* EC 2.7.14.1 created 2014

[References]
* Fuhrmann J et al. McsB is a protein arginine kinase that phosphorylates and inhibits the heat-shock regulator CtsR. Science 324:1323-7 (2009) PMID:19498169
* Elsholz AK et al. Global impact of protein arginine phosphorylation on the physiology of Bacillus subtilis. Proc Natl Acad Sci U S A 109:7451-6 (2012) PMID:22517742
* Schmidt A et al. Quantitative phosphoproteomics reveals the role of protein arginine phosphorylation in the bacterial stress response. Mol Cell Proteomics 13:537-50 (2014) PMID:24263382
